MNXR201725: inulobiose hydro-lyase (alpha-D-fructofuranose-beta-D-fructofuranose 2',1:2,3'-dianhydride-forming)

Reaction: alpha-D-fructofuranose-beta-D-fructofuranose 2',1:2,3'-dianhydride + H2O = inulobiose
Mass and charge balanced.
Compounds:
- alpha-D-fructofuranose-beta-D-fructofuranose 2',1:2,3'-dianhydride (MNXM1368773; chebi:192285), C12H20O10, charge 0, SMILES OC[C@H]1O[C@@]2(CO[C@]3(CO)O[C@H](CO)[C@@H](O)[C@@H]3O2)[C@@H](O)[C@@H]1O
- H2O (WATER; mnx:WATER), H2O, charge 0, SMILES [H]O[H]
- inulobiose (MNXM735467; chebi:16751), C12H22O11, charge 0, SMILES OC[C@H]1OC(O)(CO[C@]2(CO)O[C@H](CO)[C@@H](O)[C@@H]2O)[C@@H](O)[C@@H]1O
EC numbers: 4.2.1.178 (difructose-dianhydride-III synthase)

The same reaction in each source database:
- KEGG R12927 (inulobiose hydro-lyase (alpha-D-fructofuranose-beta-D-fructofuranose 2',1:2,3'-dianhydride-forming)): Inulobiose <=> alpha-D-Fructofuranose-beta-D-fructofuranose 2',1:2,3'-dianhydride + H2O
- MetaCyc RXN-22585: difructose anhydride III + H2O => inulobiose
- Rhea 72411: inulobiose = alpha-D-fructofuranose-beta-D-fructofuranose 2',1:2,3'-dianhydride + H2O
